Zur regulon
Actinosynnema mirum DSM 43827, RegPrecise 3

Biological process: Zinc homeostasis
Effector: Zinc ion, (Zn2+)
Regulator family: FUR
Regulator locus tag: Amir_1261, Amir_4413
Regulog: Zur - Actinobacteria
Regulator type: Transcription factor
Regulation mode: repressor
Size: 20 genes in 7 operons
Method: comparative genomics reconstruction; positions are relative to the first gene's start codon

Regulated operons:
- sapD-Amir_4775-Amir_4774-yciC3. Site: TATTGAAAATGATTGTCCTTT at -61 (score 5.6). Genes: sapD (Amir_4776): Conserved hypothetical protein CHP03773, ABC transporter-like; Amir_4775: hypothetical protein; Amir_4774: protein of unknown function DUF916 cell surface putative; yciC3 (Amir_4773): Putative metal chaperone, involved in Zn homeostasis, GTPase of COG0523 family.
- troA-Amir_4769-DIP0440-DIP0441. Site: GATTGAAAACGGTTGTCGTTT at -79 (score 5.1). Genes: troA (Amir_4768): Zinc ABC transporter, periplasmic-binding protein ZnuA; Amir_4769: hypothetical protein; DIP0440 (Amir_4770): Zinc ABC transporter, ATP-binding protein ZnuC; DIP0441 (Amir_4771): Zinc ABC transporter, inner membrane permease protein ZnuB.
- Amir_3101. Site: AGTTGAAAACCGTTGTCATTT at -66 (score 5.5). Genes: Amir_3101: hypothetical protein.
- zur. Site: AATTGAAAACGATTGTCTTTT at -56 (score 5.3). Genes: zur (Amir_4413): Zinc uptake regulation protein Zur.
- znuA-znuC-znuB. Site: ACTCGACAACGGTTACCATTC at -50 (score 4.3). Genes: znuA (Amir_0352): Zinc ABC transporter, periplasmic-binding protein ZnuA; znuC (Amir_0353): Zinc ABC transporter, ATP-binding protein ZnuC; znuB (Amir_0354): Zinc ABC transporter, inner membrane permease protein ZnuB.
- rpmB2-rpmG2-rpsN2-rpsR2. Site: AGGTGAAAATGATTGTCATTC at -40 (score 5). Genes: rpmB2 (Amir_0607): LSU ribosomal protein L28p; rpmG2 (Amir_0606): LSU ribosomal protein L33p; rpsN2 (Amir_0605): SSU ribosomal protein S14p (S29e); rpsR2 (Amir_0604): SSU ribosomal protein S18p.
- yciC-rpmE2-rpmF2. Site: AAATGACAATCGTTTCCGTTA at -53 (score 5.5). Genes: yciC (Amir_4416): Putative metal chaperone, involved in Zn homeostasis, GTPase of COG0523 family; rpmE2 (Amir_4415): LSU ribosomal protein L31p; rpmF2 (Amir_4414): LSU ribosomal protein L32p.
